Organism: Pseudomonas aeruginosa PAO1
Location: Unknown
General function: protein secretion by the type VI secretion system, pathogenesis

Gene Ontology:
Process: protein secretion by the type VI secretion system; pathogenesis

Protein: hypothetical protein (PA0099)